Ligand: O-1602
Type: synthetic organic

Targets:
1. GPR18 [GPR18] (agonist; pEC50 7.2; human; PMID 21595653)
2. GPR55 [GPR55] (agonist; pEC50 7.9-8.8; human; PMID 10381763, 17876302, 21079038)